Phosphatidylethanolamine biosynthesis in Hamiltonella defensa subsp. Acyrthosiphon pisum (strain 5AT)

Class: Phospholipid metabolism

Sub-pathway: phosphatidylethanolamine from CDP-diacylglycerol
Step 2 of 2: Phosphatidylserine decarboxylase proenzyme, gene psd (HDEF_0478), UniProt C4K3T9, EC 4.1.1.65
  a 1,2-diacyl-sn-glycero-3-phospho-L-serine + H(+) = a 1,2-diacyl-sn-glycero-3-phosphoethanolamine + CO2 [RHEA:20828]
  Cofactors: pyruvate
  Location: Cell membrane; Peripheral membrane protein
  Evidence for the pathway: by sequence model
